Mitoxyperilysis as a spatially licensed inflammatory lytic cell death pathway
Mitoxyperilysis: Rethinking oxidative stress as a spatially constrained lethal signal. Chen-Yueh Wen, et al. Int J Biol Sci. 2026;22(8). PMC13137969, F1

Mitoxyperilysis as a spatially licensed inflammatory lytic cell death pathway. Schematic overview of mitoxyperilysis, a newly identified form of lytic cell death driven by spatially constrained mitochondrial oxidative damage. Inflammatory and metabolic stress induces mitochondrial injury and relocation of damaged mitochondria toward the plasma membrane. Prolonged mitochondria-plasma membrane contact acts as a spatial gate that enables localized delivery of reactive oxygen species, leading to membrane-proximal lipid peroxidation (mitoxyperiosis). Accumulation of localized lipid damage ultimately results in plasma membrane rupture and inflammatory lytic cell death (mitoxyperilysis). The figure illustrates a paradigm shift from global oxidative damage to spatially licensed injury as the determinant of lethality. Disease contexts including kidney ischemia-reperfusion injury, myocardial ischemia-reperfusion injury, and cardiotoxicity are shown, together with key translational readouts such as mitochondria-membrane contact duration, membrane-proximal lipid peroxidation, and mTORC2/actin-dependent cytoskeletal dynamics
